6330407A03Rik (MGI:MGI:1917970)
Organism: Mus musculus
Type: Gene Ontology causal activity model

Annotated activities:
- 6330407A03Rik acts causally upstream of or within response to wounding [expression pattern: PMID 24917243]